Family 1.A.159 (TC 1.A.159)

Transporter Classification Database family. Class 1: Channels/Pores; subclass 1.A: α-Type Channels. 2 transport systems.

1.A.159.1.1  
  Substrates: sodium(1+), potassium(1+)
  Protein: AAF70350.1

1.A.159.1.2  
  Substrates: ion
  Protein: QDD55762.1